Organism: Homo sapiens

Receptors in cell-cell communication lists:
- APCDD1 (Protein APCDD1): listed by Cellinker (via LIANA)
- IL20RA (Interleukin-20 receptor subunit alpha): listed by Cellinker (via LIANA)
- LILRA1 (Leukocyte immunoglobulin-like receptor subfamily A member 1): listed by Cellinker (via LIANA)
- LILRA2 (Leukocyte immunoglobulin-like receptor subfamily A member 2): listed by Cellinker (via LIANA)
- LILRA6 (Leukocyte immunoglobulin-like receptor subfamily A member 6): listed by Cellinker (via LIANA)
- LILRB2 (Leukocyte immunoglobulin-like receptor subfamily B member 2): listed by Cellinker (via LIANA)
- LILRB3 (Leukocyte immunoglobulin-like receptor subfamily B member 3): listed by Cellinker (via LIANA)
- LILRB5 (Leukocyte immunoglobulin-like receptor subfamily B member 5): listed by Cellinker (via LIANA)
- LRIG1 (Leucine-rich repeats and immunoglobulin-like domains protein 1): listed by Cellinker (via LIANA)
- LRRC4C (Leucine-rich repeat-containing protein 4C): listed by Cellinker (via LIANA)
- LRRTM2 (Leucine-rich repeat transmembrane neuronal protein 2): listed by Cellinker (via LIANA)
- LRRTM3 (Leucine-rich repeat transmembrane neuronal protein 3): listed by Cellinker (via LIANA)
- SIGLEC6 (Sialic acid-binding Ig-like lectin 6): listed by Cellinker (via LIANA)
- TIE1 (Tyrosine-protein kinase receptor Tie-1): listed by Cellinker (via LIANA)
- VSTM4 (V-set and transmembrane domain-containing protein 4): listed by Cellinker (via LIANA)

Ligand: MOG
Protein name: Myelin-oligodendrocyte glycoprotein